PIK3CG (phosphoinositide-3-kinase, catalytic, gamma polypeptide)
Signalling relations curated in SPIKE. Organism: Homo sapiens.

Member of: PI3K gamma (complex); PI3K - p110 (family)
Interacts with: PIK3R5 (IP) [PMID 16189514]; NFE2L2 [PMID 12391262]; HRAS (Y2H) [PMID 17145710]; GABARAPL1 [PMID 20562859]; KRAS (IP) [PMID 16189514]; NOTCH1 (IP) [PMID 16713569]; RASSF7 [PMID 11136978]; EPHA8 (IP) [PMID 16189514]